FUBP1 (far upstream element binding protein 1)
Homo sapiens, OmniPath curated transcription factor targets

Targets, with the resources that list them (2):
- CDKN1A (cyclin dependent kinase inhibitor 1A): TRRUST; PMID 24117486
- MYC (MYC proto-oncogene, bHLH transcription factor): TRRUST; PMID 11239393, 18193062, 24117486
